S-adenosylmethioninamine:spermidine 3-aminopropyltransferase (thermospermine synthesizing)
KEGG reaction R09531

[Equation]
S-Adenosylmethioninamine + Spermidine <=> 5'-Methylthioadenosine + Thermospermine + H+

[Compounds]
- H+ (C00080, H)
- 5'-Methylthioadenosine (C00170, C11H15N5O3S)
- Spermidine (C00315, C7H19N3)
- S-Adenosylmethioninamine (C01137, C14H23N6O3S)
- Thermospermine (C19669, C10H26N4)

[Substrate-product pairs]
- 5'-Methylthioadenosine / S-Adenosylmethioninamine (RC00021)
- Spermidine / Thermospermine (RC00053)

[Enzymes]
- thermospermine synthase (EC 2.5.1.79)

[Cross-references]
- RHEA: 30518
